Mg-13(1)-oxoprotoporphyrin 13-monomethyl ester (cpd40088) in ModelSEED biochemistry

formula C35H31MgN4O5, charge -1; SMILES C=CC1=C(C)C2=Cc3c(C=C)c(C)c4[n]3[Mg-2]35[n]6c(c(C)c(C(=O)CC(=O)OC)c6=CC6=[N+]3C(=C4)C(C)=C6CCC(=O)[O-])=CC1=[N+]25; InChIKey BVGBWSMMSZLCOP-JXBSUKTBSA-M

Synonyms: magnesium 13(1)-oxoprotoporphyrinate 13-monomethyl ester; {3-[18-(3-methoxy-3-oxopropanoyl)-3,7,12,17-tetramethyl-8,13-divinylporphyrin-2-yl-kappa(4)N(21),N(22),N(23),N(24)]propanoato(3-)}magnesate(1-)

ChEBI 60490

Formed in:
- NADPH + O2 + H+ + Mg-13(1)-hydroxyprotoporphyrin 13-monomethyl ester => 2 H2O + NADP + Mg-13(1)-oxoprotoporphyrin 13-monomethyl ester (rxn49356)
- S-Adenosyl-L-methionine + Mg-13(1)-hydroxyprotoporphyrin 13-monomethyl ester <=> L-Methionine + H+ + 5'-Deoxyadenosine + Mg-13(1)-oxoprotoporphyrin 13-monomethyl ester (rxn52748)
Consumed in:
- NADPH + O2 + H+ + Mg-13(1)-oxoprotoporphyrin 13-monomethyl ester <=> 2 H2O + NADP + 3,8-divinyl protochlorophyllide a (rxn49091)
- S-Adenosyl-L-methionine + Mg-13(1)-oxoprotoporphyrin 13-monomethyl ester <=> L-Methionine + H+ + 5'-Deoxyadenosine + 3,8-divinyl protochlorophyllide a (rxn52749)